MNXR129670: reaction in the MetaNetX namespace

Reaction: GDP (MNXM1103285) + Colitosyllipopolysaccharide (MNXM167467) = GDPcolitose (MNXM167793) + Lipopolysaccharide (MNXM738755)
Not balanced or not checked.
Compounds:
- GDP (MNXM1103285; chebi:58189), C10H12N5O11P2, charge -3, SMILES NC1=NC2=C(N=CN2[C@@H]2O[C@H](COP(=O)([O-])OP(=O)([O-])[O-])[C@@H](O)[C@H]2O)C(=O)N1
- Colitosyllipopolysaccharide (MNXM167467; sabiorkM:25257)
- GDPcolitose (MNXM167793; sabiorkM:25209)
- Lipopolysaccharide (MNXM738755; sabiorkM:5049), C205H366N3O117P5, charge 0, SMILES CCCCCCCCCCCCCCCC1[C@@H](OC(=O)CC(O)CCCCCCCCCCC)[C@H](O)C(CO[C@@H]2OC(CO[C@]3(C(=O)O)CC(O[C@]4(C(=O)O)CC(O[C@]5(C(=O)O)CC(O)[C@@H](O)C(C(O)CO)O5)[C@@H](O)C(C(O)CO)O4)[C@@H](O[C@@H]4OC(C(O)CO)[C@@H](OP(=O)(O)OP(=O)(O)OCCN)C(O[C@H]5OC(C(O)CO[C@H]6OC[C@](O)(C(O)CO)C(O)[C@H]6O)[C@@H](OP(=O)(O)O)C(O[C@H]6OC(CO[C@H]7OC(CO)[C@H](O)C(O)C7O)[C@@H](O)C(O[C@H]7OC(CO)[C@H](O)C(O)C7O[C@H]7OC(CO)[C@@H](O[C@H]8OC(CO)[C@H](O)C(OC9O[C@@H](C)C(O[C@H]%10OC(CO)[C@@H](O)C(O[C@H]%11OC(C)[C@H](O)CC%11O)C%10O[C@H]%10OC(CO)[C@H](O)C(O)C%10O)C(O)[C@H]9O)C8O)C(O)C7O[C@H]7OC(CO)[C@@H](O)C(O)[C@@H]7N=C(C)O)C6O)[C@H]5O)[C@H]4O)C(C(O)CO)O3)[C@@H](OP(=O)(O)O)C(OC(=O)CC(CCCCCCCCCCC)OC(=O)CCCCCCCCCCCCC)[C@@H]2N=C(O)CC(CCCCCCCCCCC)OC(=O)CCCCCCCCCCC)O[C@@H]1CP(=O)(O)O
EC numbers: 2.4.1

The same reaction in each source database:
- SABIO-RK 10384: Lipopolysaccharide + GDPcolitose = GDP + Colitosyllipopolysaccharide
